Increased, secretion of local growth factors leads to Increased, proliferation of mesenchymal cells
Key event relationship 1074, AOP-Wiki
Upstream event: Increased, secretion of local growth factors
Downstream event: Increased, proliferation of mesenchymal cells

Part of:
- PPARgamma activation leading to sarcomas in rats, mice, and hamsters (AOP 163)